Left side:
- androst-5-en-3beta,17beta-diol [androst-5-ene-3β,17β-diol]: CHEBI:2710; formula C19H30O2, charge 0; SMILES C[C@]12CC[C@H]3[C@@H](CC=C4C[C@@H](O)CC[C@@]43C)[C@@H]1CC[C@@H]2O
- NAD(+) [NAD(1−)]: CHEBI:57540; formula C21H26N7O14P2, charge -1; SMILES NC(=O)c1ccc[n+]([C@@H]2O[C@H](COP(=O)([O-])OP(=O)([O-])OC[C@H]3O[C@@H](n4cnc5c(N)ncnc54)[C@H](O)[C@@H]3O)[C@@H](O)[C@H]2O)c1
Right side:
- 17beta-hydroxy-androst-5-en-3-one [17β-hydroxy-5-androsten-3-one]: CHEBI:141179; formula C19H28O2, charge 0; SMILES C[C@]12CC[C@H]3[C@@H](CC=C4CC(=O)CC[C@@]43C)[C@@H]1CC[C@@H]2O
- NADH [NADH(2−)]: CHEBI:57945; formula C21H27N7O14P2, charge -2; SMILES NC(=O)C1=CN([C@@H]2O[C@H](COP(=O)([O-])OP(=O)([O-])OC[C@H]3O[C@@H](n4cnc5c(N)ncnc54)[C@H](O)[C@@H]3O)[C@@H](O)[C@H]2O)C=CC1
- H(+) [hydron]: CHEBI:15378; formula H, charge 1; SMILES [H+]
Reaction SMILES (left to right): [H][C@@]12C/C=C3/C[C@@H](O)CC[C@]3(C)[C@@]1([H])CC[C@]1(C)[C@@H](O)CC[C@@]21[H].NC(=O)C1=CC=C[N+]([C@@H]2O[C@H](COP(=O)([O-])OP(=O)([O-])OC[C@H]3O[C@@H](N4C=NC5=C4N=CN=C5N)[C@H](O)[C@@H]3O)[C@@H](O)[C@H]2O)=C1>>[H][C@@]12C/C=C3/CC(=O)CC[C@]3(C)[C@@]1([H])CC[C@]1(C)[C@@H](O)CC[C@@]21[H].NC(=O)C1=CN([C@@H]2O[C@H](COP(=O)([O-])OP(=O)([O-])OC[C@H]3O[C@@H](N4C=NC5=C4N=CN=C5N)[C@H](O)[C@@H]3O)[C@@H](O)[C@H]2O)C=CC1.[H+]
Status: approved, chemically balanced.

Enzymes curated in Swiss-Prot (5 proteins, 5 organisms):
- Rattus norvegicus (Rat): Hsd3b1, 3 beta-hydroxysteroid dehydrogenase/Delta 5-->4-isomerase type 1 (P22071; experimental; PMID:1537836, PMID:1985917)
- Homo sapiens (Human): HSD3B1, 3 beta-hydroxysteroid dehydrogenase/Delta 5-->4-isomerase type 1 (P14060; by similarity)
- Macaca mulatta (Rhesus macaque): HSD3B1, 3 beta-hydroxysteroid dehydrogenase/Delta 5-->4-isomerase type 1 (P27365; by similarity)
- Mesocricetus auratus (Golden hamster): HSD3B1, 3 beta-hydroxysteroid dehydrogenase/Delta 5-->4-isomerase type 1 (Q60555; by similarity)
- Mus musculus (Mouse): Hsd3b1, 3 beta-hydroxysteroid dehydrogenase/Delta 5-->4-isomerase type 1 (P24815; by similarity)

Literature: PMID:15632317, PMID:1537836

These participants make up RHEA:56932: androst-5-en-3beta,17beta-diol + NAD(+) = 17beta-hydroxy-androst-5-en-3-one + NADH + H(+)
Gene Ontology function: GO:0003854 3-beta-hydroxy-Delta5-steroid dehydrogenase (NAD+) activity
Specific form of: a 3beta-hydroxy-Delta(5)-steroid + NAD(+) = a 3-oxo-Delta(5)-steroid + NADH + H(+) (RHEA:24076)
